Tat-mediated elongation of the HIV-1 transcript

Organism: Homo sapiens
Source: Reactome R-HSA-167246; GO: positive regulation of viral transcription (GO:0050434)

Parent pathway: HIV Transcription Elongation
Contains the pathways:
- Formation of HIV-1 elongation complex containing HIV-1 Tat

The Tat protein is a viral transactivator protein that regulates HIV-1 gene expression by controlling RNA Pol II-mediated elongation (reviewed in Karn 1999; Taube et al. 1999; Liou et al. 2004; Barboric and Peterlin 2005). Tat appears to be required in order to overcome the arrest of RNA Pol II by the negative transcriptional elongation factors DSIF and NELF (Wada et al. 1998; Yamaguchi et al. 1999; Yamaguchi et al 2002; Fujinaga et al. 2004). While Pol II can associate with the proviral LTR and initiate transcription in the absence of Tat, these polymerase complexes are non-processive and dissociate from the template prematurely producing very short transcripts (Kao et al. 1987). Tat associates with the RNA element, TAR, which forms a stem loop structure in the leader RNA sequence (Dingwall et al. 1989). Tat also associates with the cellular kinase complex P-TEFb(Cyclin T1:Cdk9) and recruits it to the TAR stem loop structure (Herrmann, 1995) (Wei et al. 1998). This association between Tat, TAR and P-TEFb(Cyclin T1:Cdk9) is believed to bring the catalytic subunit of this kinase complex (Cdk9) in close proximity to Pol II where it hyperphosphorylates the CTD of RNA Pol II (Zhou et al. 2000). The RD subunits of NELF and the SPT5 subunit of DSIF, which associate through RD with the bottom stem of TAR, are also phosphorylated by P-TEFb(Cyclin T1:Cdk9) (Yamaguchi et al. 2002; Fujinaga et al. 2004; Ivanov et al. 2000). Phosphorylation of RD results in its dissociation from TAR. Thus, Tat appears to facilitate transcriptional elongation of the HIV-1 transcript by hyperphosphorylating the RNA Poll II CTD and by removing the negative transcription elongation factors from TAR. In addition, there is evidence that the association of Tat with P-TEFb(Cyclin T1:Cdk9) alters the substrate specificity of P-TEFb enhancing phosphorylation of ser5 residues in the CTD of RNA Pol II (Zhou et al. 2000).
PMID: 7853496, 15183343, 14701750, 11940650, 10866664, 15719065, 9491887, 9450929, 10562489, 10199401, 2476805, 2825027, 10757782, 10550206

Steps in order:

1. Addition of nucleotides leads to HIV-1 transcript elongation
This HIV-1 event was inferred from the corresponding human RNA Pol II transcription event. High-resolution structures of free, catalytically active yeast Pol II and of an elongating form reveal that Pol II elongation complex includes features like:
- RNA-DNA hybrid, an unwound template ahead of 3'-OH terminus of growing transcript and an exit groove at the base of the CTD, possibly for dynamic interaction of processing and transcriptional factors.
- a cleft or channel created by Rpb1 and Rpb2 subunits to accommodate DNA template, extending to Mg2+ ion located deep in the enzyme core
-a 50 kDa "clamp" with open confirmation in free polymerase, allowing entry of DNA strands but closed in the processive elongation phase.
The clamp is composed of portions of Rpb1,Rpb2 and Rpb3 , five loops or "switches" that change from unfolded to well-folded structures stabilizing the elongation complex, and a long "bridging helix" that emanates from Rpb1 subunit, crossing near the Mg2+ ion. The bridging helix is thought to "bend" to push on the base pair at the 3'-end of RNA-DNA hybrid like a ratchet, translocating Pol II along the DNA (Cramer et al.,2001; Gnatt et al.,2001).In addition to its dynamic biochemical potential, Pol II possess a repertoire of functions to serve as a critical platform of recruiting and coordinating the actions of a host of additional enzyme and proteins involved in various pathways.
Inputs: NTP(4-) + HIV-1 elongation complex containing Tat
Outputs: HIV-1 Tat-containing processive elongation complex + TFIIH
Location: nucleoplasm
Where:
  NTP(4-) = nucleoside 5'-triphoshate(4-)
  HIV-1 elongation complex containing Tat = complex of TFIIH, ELL, FACT complex, TCEA1, Elongin Complex, Tat-containing early elongation complex with hyperphosphorylated Pol II CTD ( phospho-NELF phospho DSIF)
  TFIIH = complex of GTF2H2, GTF2H5, ERCC2, ERCC3, GTF2H4, CAK, GTF2H1, GTF2H3
  CAK = complex of CDK7, MNAT1, CCNH
  FACT complex = complex of SUPT16H, SSRP1
  Elongin Complex = complex of Elongin B:C complex, Elongin A
  Elongin B:C complex = complex of EloB, EloC
  Elongin A = any of EloA, TCEB3B (ELOA2)
  Tat-containing early elongation complex with hyperphosphorylated Pol II CTD ( phospho-NELF phospho DSIF) = complex of phospho-NELF complex, CTDP1, RNA Polymerase II holoenzyme complex (hyperphosphorylated):TFIIF complex, HIV-1 template:capped HIV-1 transcript hybrid, Tat:P-TEFb(Cyclin T1:Cdk9) complex, phospho-DSIF complex
  phospho-NELF complex = complex of NELFB, p-NELFE, NELFA, NELFCD
  p-NELFE: with phosphorylated residue
  RNA Polymerase II holoenzyme complex (hyperphosphorylated):TFIIF complex = complex of p-POLR2, TFIIF
  p-POLR2 = complex of POLR2J, POLR2G, POLR2H, POLR2E, POLR2L, POLR2B, POLR2K, POLR2I, POLR2D, p-S2,S5(CTD)-POLR2A, POLR2F, POLR2C
  p-S2,S5(CTD)-POLR2A: with O-phospho-L-serine at 1843, O-phospho-L-serine at 1847, O-phospho-L-serine at 1850, O-phospho-L-serine at 1857, O-phospho-L-serine at 1861, O-phospho-L-serine at 1864, O-phospho-L-serine at 1868, O-phospho-L-serine at 1871, O-phospho-L-serine at 1875, O-phospho-L-serine at 1878, O-phospho-L-serine at 1882, O-phospho-L-serine at 1889, O-phospho-L-serine at 1892, O-phospho-L-serine at 1896, O-phospho-L-serine at 1899, O-phospho-L-serine at 1906, O-phospho-L-serine at 1910, O-phospho-L-serine at 1913, O-phospho-L-serine at 1917, O-phospho-L-serine at 1920, O-phospho-L-serine at 1924, O-phospho-L-serine at 1927, O-phospho-L-serine at 1931, O-phospho-L-serine at 1934
  TFIIF = complex of GTF2F2, GTF2F1
  Tat:P-TEFb(Cyclin T1:Cdk9) complex = complex of Tat (P04608), P-TEFb(Cyclin T1:Cdk9) complex
  P-TEFb(Cyclin T1:Cdk9) complex = complex of CCNT1, CDK9
  phospho-DSIF complex = complex of SUPT4H1, p-SUPT5H
  p-SUPT5H: with phosphorylated residue
  HIV-1 Tat-containing processive elongation complex = complex of NTP(4-), Elongating HIV-1 transcript in processive Pol II mediated elongation, ELL, FACT complex, CTDP1, TCEA1, Elongin Complex, NELF complex, RNA Polymerase II holoenzyme complex (hyperphosphorylated):TFIIF complex, DSIF complex, Tat:P-TEFb(Cyclin T1:Cdk9) complex
  NELF complex = complex of NELFB, NELFA, NELFE, NELFCD
  DSIF complex = complex of SUPT4H1, p-SUPT5H
PMID: 11313498, 11313499
Follows, from another pathway: Recruitment of elongation factors to form HIV-1 elongation complex (in Formation of HIV-1 elongation complex containing HIV-1 Tat)
Followed by: step 2
Leads on, in another pathway, to: 2-4 nt.backtracking of Pol II complex on the HIV-1 template leading to elongation pausing (in Pausing and recovery of Tat-mediated HIV elongation); 7-14 nt. Backtracking of Pol II complex on the HIV-1 template leading to elongation arrest (in Tat-mediated HIV elongation arrest and recovery)

2. Pol II elongation complex moves on the HIV-1 template as transcript elongates
This event was inferred from the corresponding human Poll II transcription elongation event.
Inputs: HIV-1 Tat-containing processive elongation complex + NTP(4-)
Outputs: NTP(4-) + Tat-containing elongation complex prior to separation
Location: nucleoplasm
Where:
  Tat-containing elongation complex prior to separation = complex of NTP(4-), ELL, FACT complex, CTDP1, TCEA1, Elongin Complex, NELF complex, RNA Polymerase II holoenzyme complex (hyperphosphorylated):TFIIF complex, DSIF complex, Elongating HIV-1 transcript prior to separation, Tat:P-TEFb(Cyclin T1:Cdk9) complex
PMID: 12676794
Follows, from another pathway: TFIIS-mediated recovery of elongation from arrest (in Tat-mediated HIV elongation arrest and recovery); Resumption of elongation of HIV-1 transcript after recovery from pausing (in Pausing and recovery of Tat-mediated HIV elongation)
Followed by: step 3

3. Separation of elongating HIV-1 transcript from template
This event was inferred from the corresponding human Poll II transcription elongation event.
Inputs: Tat-containing elongation complex prior to separation
Outputs: P-TEFb(Cyclin T1:Cdk9)-containing elongation complex with separated and uncleaved transcript
Location: nucleoplasm
Where:
  P-TEFb(Cyclin T1:Cdk9)-containing elongation complex with separated and uncleaved transcript = complex of Elongating HIV-1 transcript prior to cleavage, NTP(4-), ELL, FACT complex, CTDP1, TCEA1, Elongin Complex, NELF complex, RNA Polymerase II holoenzyme complex (hyperphosphorylated):TFIIF complex, DSIF complex, Tat:P-TEFb(Cyclin T1:Cdk9) complex
PMID: 12676794

Members (sub-pathways included) (43): CCNH, CCNT1, CDK7, CDK9, CTDP1, ELL, ELOA, ELOA2, ELOB, ELOC, ERCC2, ERCC3, GTF2F1, GTF2F2, GTF2H1, GTF2H2, GTF2H3, GTF2H4, GTF2H5, MNAT1, NCBP1, NCBP2, NELFA, NELFB, NELFCD, NELFE, POLR2A, POLR2B, POLR2C, POLR2D, POLR2E, POLR2F, POLR2G, POLR2H, POLR2I, POLR2J, POLR2K, POLR2L, SSRP1, SUPT16H, SUPT4H1, SUPT5H, TCEA1
HIV-1 M:B_HXB2R genes: tat